Type: protein
Organism: Homo sapiens

Targets:
1. [this protein] up-regulates the activity of LRP5 by binding. PMID 21078818
2. [this protein] up-regulates the activity of LRP6 by binding. PMID 21078818

Regulator: FZD8
Identifier: Q9H461
Protein name: Frizzled-8